pemirolast
organism not stated, Comparative Toxicogenomics Database, MeSH C055139

Pemirolast results in decreased secretion of protein alternative form:
- TAC1 (PMID 21233199)
